nitrate reductase (quinone)
Rhea reaction RHEA:56144

Enzyme classification: EC 1.7.5.1, nitrate reductase (quinone)
Equation: nitrate + a quinol = a quinone + nitrite + H2O
Participants:
- nitrate: CHEBI:17632; formula NO3, charge -1; SMILES O=[N+]([O-])[O-]
- a quinol [hydroquinones]: CHEBI:24646; formula C6H2O2R4, charge 0; SMILES [1*]c1c([2*])c(O)c([3*])c([4*])c1O
- a quinone [1,4-benzoquinones]: CHEBI:132124; formula C6O2R4, charge 0; SMILES [1*]C1=C([2*])C(=O)C([3*])=C([4*])C1=O
- nitrite: CHEBI:16301; formula NO2, charge -1; SMILES O=N[O-]
- H2O [water]: CHEBI:15377; formula H2O, charge 0; SMILES O
Reaction SMILES (left to right): O=[N+]([O-])[O-].[1*]C1=C(O)C([4*])=C([3*])C(O)=C1[2*]>>[1*]C1=C([2*])C(=O)C([3*])=C([4*])C1=O.O=N[O-].[H]O[H]
Status: approved, chemically balanced.
Gene Ontology function: GO:0160182 nitrate reductase (quinone) activity
Cross-references: KEGG R09497; MetaCyc RXN-11236
Specific form of: nitrite + A + H2O = nitrate + AH2 (RHEA:21068)
General form of 2 reaction(s):
- a ubiquinol + nitrate = a ubiquinone + nitrite + H2O (RHEA:29119)
- a menaquinol + nitrate = a menaquinone + nitrite + H2O (RHEA:29127)

Enzymes curated in Swiss-Prot (20 proteins, 11 organisms):
- Haloferax mediterranei (strain ATCC 33500 / DSM 1411 / JCM 8866 / NBRC 14739 / NCIMB 2177 / R-4) (Halobacterium mediterranei): narH, Respiratory nitrate reductase subunit beta (I3R9M8; experimental; PMID:15342113); narG, Respiratory nitrate reductase subunit alpha (I3R9M9; experimental; PMID:15342113)
- Bacillus subtilis (strain 168): narG, Nitrate reductase alpha chain (P42175); narH, Nitrate reductase beta chain (P42176); narI, Nitrate reductase gamma chain (P42177)
- Bradyrhizobium sp: narG, Respiratory nitrate reductase alpha chain (P85097); narH, Respiratory nitrate reductase beta chain (P85098)
- Escherichia coli (strain K12): narG, Respiratory nitrate reductase 1 alpha chain (P09152); narV, Respiratory nitrate reductase 2 gamma chain (P0AF32); narH, Respiratory nitrate reductase 1 beta chain (P11349); narI, Respiratory nitrate reductase 1 gamma chain (P11350); narY, Respiratory nitrate reductase 2 beta chain (P19318); narZ, Respiratory nitrate reductase 2 alpha chain (P19319)
- Escherichia coli O157:H7: narV, Respiratory nitrate reductase 2 gamma chain (P0AF33)
- Mycobacterium tuberculosis (strain ATCC 25618 / H37Rv): narG, Nitrate reductase alpha subunit (P9WJQ3)
- Mycobacterium tuberculosis (strain CDC 1551 / Oshkosh): narG, Nitrate reductase alpha subunit (P9WJQ2)
- Shewanella frigidimarina (strain NCIMB 400): Sfri_1505, Nitrate reductase (O33732)
- Shigella flexneri: narH, Respiratory nitrate reductase 1 beta chain (Q83RN5)
- Synechococcus elongatus (strain ATCC 33912 / PCC 7942 / FACHB-805) (Anacystis nidulans R2): narB, Nitrate reductase (P39458)
- Synechocystis sp. (strain ATCC 27184 / PCC 6803 / Kazusa): narB, Nitrate reductase (P73448)

Literature: PMID:15615728, PMID:1321049, PMID:7747940, PMID:2139607, PMID:12910261, PMID:4616697, PMID:17439244
